Automatic matches of the figure's words to Homo sapiens gene names (unchecked): TRAF2, CD63, TSG101

Caption: Overview of formation of exosomes and exosomes in the TME. EBV-encoded molecules, such as EBER and LMP-1, are loaded into exosomes and regulate the formation of exosomes. The endosomal sorting complex required for transport pathway and associated proteins, including CD63, Syntenin-1, Alix, TSG101 and Hrs, interact with LMP-1, inducing LMP-1 loading in exosomes. Tumor-derived exosomes target surrounding cells or enter the fluid circulation. Stress from the TME, such as hypoxia and acidic microenvironment, stimulates the synthesis and secretion of exosomes. TME, tumor microenvironment; EBV, Epstein-Barr virus; EBER, EBV-encoded RNA; LMP, latent membrane protein; Alix, programmed cell death 6 interacting protein; TSG101, tumor susceptibility 101; Hrs, human growth factor-regulated tyrosine kinase substrate; UCH-L1, ubiquitin C-terminal hydrolase L1; TRAF2, TNF receptor associated factor 2; CHMPs, charged multivesicular body proteins; MVE, multivesicular endosome; La, Lupus antigen; MHC, major histocompatibility complex; TCR, T cell receptor.
Paper: New insights into Epstein-Barr virus-associated tumors: Exosomes. Wei Chen, et al. Oncol Rep. 2022 Jan;47(1):13. PMC8600424, F1
Pathway figure: New insights into Epstein-Barr virus-associated tumors: Exosomes
